MNXR133756: argininosuccinate synthase

Reaction: diphosphate + N(omega)-(L-Arginino)nitronate + AMP = 3-Nitro-2-aminopropionate + ATP + L-citrulline
Not balanced or not checked.
Compounds:
- diphosphate (MNXM11; chebi:33019), HO7P2, charge -3, SMILES [H]OP(=O)([O-])OP(=O)([O-])[O-]
- N(omega)-(L-Arginino)nitronate (MNXM168373; sabiorkM:22833)
- AMP (MNXM728294; chebi:456215), C10H12N5O7P, charge -2, SMILES NC1=NC=NC2=C1N=CN2[C@@H]1O[C@H](COP(=O)([O-])[O-])[C@@H](O)[C@H]1O
- 3-Nitro-2-aminopropionate (MNXM166215; sabiorkM:22829)
- ATP (MNXM3; chebi:30616), C10H12N5O13P3, charge -4, SMILES NC1=NC=NC2=C1N=CN2[C@@H]1O[C@H](COP(=O)([O-])OP(=O)([O-])OP(=O)([O-])[O-])[C@@H](O)[C@H]1O
- L-citrulline (MNXM732471; chebi:57743), C6H13N3O3, charge 0, SMILES NC(=O)NCCC[C@H]([NH3+])C(=O)[O-]
EC numbers: 6.3.4.5 (argininosuccinate synthase)

The same reaction in each source database:
- SABIO-RK 8201: ATP + L-Citrulline + 3-Nitro-2-aminopropionate = Diphosphate + AMP + N(omega)-(L-Arginino)nitronate
